Organism: Homo sapiens

Regulation collected from pathway and interaction resources:
hsa-miR-296-3p targets the mRNA of [this gene product] [miRTarBase; PMID 33479208]

Intercellular roles and location: intracellular, transmembrane

Target: DDHD2
Identifier: O94830
Protein name: Triacylglycerol hydrolase DDHD2